Regulon: Thr_leader regulon
Species: Haemophilus somnus 2336
Database: RegPrecise 3
Biological process: Threonine biosynthesis
Regulator family: RF00506
Regulog: Thr_leader - Pasteurellales
Regulator type: RNA regulatory element
Size: 3 genes in 1 operons
Method: comparative genomics reconstruction; positions are relative to the first gene's start codon

Regulated operons:
- thrA-thrB-thrC. Element: CACTTTTTCTATTAC... at -159 (score 42.1). Genes: thrA (HSM_0349): Aspartokinase (EC 2.7.2.4) / Homoserine dehydrogenase (EC 1.1.1.3); thrB (HSM_0350): Homoserine kinase (EC 2.7.1.39); thrC (HSM_0351): Threonine synthase (EC 4.2.3.1).
